coronin-1A
KEGG ortholog K13882
Symbol: CORO1A

## Pathways
* Phagosome (map04145)
* Tuberculosis (map05152)

## Diseases
* T-B+Severe combined immunodeficiency (H00091)

## Functional classification
* KEGG Orthology (KO) > Brite Hierarchies > Protein families: genetic information processing > Membrane trafficking
* KEGG Orthology (KO) > Brite Hierarchies > Protein families: signaling and cellular processes > Cytoskeleton proteins
* KEGG Orthology (KO) > Brite Hierarchies > Protein families: signaling and cellular processes > Exosome
* Membrane trafficking > Endocytosis > Phagocytosis > Coronins
* Cytoskeleton proteins > Eukaryotic cytoskeleton proteins > Actin filaments / Microfilaments > Actin-binding proteins > Cross-linking proteins
* Exosome > Exosomal proteins > Exosomal proteins of haemopoietic cells  (B-cell, T-cell, DC-cell, reticulocyte, and mast cell)

## Genes in model organisms
* Homo sapiens (human): CORO1A
* Mus musculus (house mouse): Coro1a
* Rattus norvegicus (rat): Coro1a
* Danio rerio (zebrafish): coro1a

## References
* Yan M et al. Coronin function is required for chemotaxis and phagocytosis in human neutrophils. J Immunol 178:5769-78 (2007) doi:10.4049/jimmunol.178.9.5769
